Organism: Campylobacter lari (strain RM2100 / D67 / ATCC BAA-1060)

Sub-pathway: dimethylallyl diphosphate from (2E)-4-hydroxy-3-methylbutenyl diphosphate
Step 1 of 1: 4-hydroxy-3-methylbut-2-enyl diphosphate reductase, gene ispH (Cla_1191), UniProt B9KD74, EC 1.17.7.4
  isopentenyl diphosphate + 2 oxidized [2Fe-2S]-[ferredoxin] + H2O = (2E)-4-hydroxy-3-methylbut-2-enyl diphosphate + 2 reduced [2Fe-2S]-[ferredoxin] + 2 H(+) [RHEA:24488]
  dimethylallyl diphosphate + 2 oxidized [2Fe-2S]-[ferredoxin] + H2O = (2E)-4-hydroxy-3-methylbut-2-enyl diphosphate + 2 reduced [2Fe-2S]-[ferredoxin] + 2 H(+) [RHEA:24825]
  Cofactors: [4Fe-4S] cluster
  Evidence for the pathway: by sequence model

Pathway: dimethylallyl diphosphate biosynthesis (isoprenoid biosynthesis) in Campylobacter lari (strain RM2100 / D67 / ATCC BAA-1060).
